Release of Iron-Loaded Ferritin in Sodium Iodate-Induced Model of Age Related Macular Degeneration: An In-Vitro and In-Vivo Study
Release of Iron-Loaded Ferritin in Sodium Iodate-Induced Model of Age Related Macular Degeneration: An In-Vitro and In-Vivo Study. Ajay Ashok, et al. Antioxidants (Basel). 2021 Aug;10(8):1253. PMC8389213, F7

Graphical representation of NaIO3-induced model of AMD in-vitro and in-vivo. Physiological: (1) Iron-loaded ferritin is transported to the phagophore by NCOA4, (2) for degradation with the rest of the cell debris. Levels of LC3II increase with the maturation of phagophore to autophagosome. (3) Autophagosome fuses with lysosomes, (4) where lysosomal enzymes, including cat-D, degrade ferritin and cellular debris. (5) Iron from ferritin is released in the cytosol to be utilized for metabolic purposes. (6) Other debris undergoes autolysis or is secreted via an unconventional lysosomal secretory pathway to the extracellular milieu. Pathological: (1) In NaIO3-induced AMD, iron-loaded ferritin is delivered to the phagophore, (2) which matures into autophagosomes. Levels of LC3II are increased because of accumulation of debris in autophagosomes. (3 and 4) Synthesis and maturation of cat-D are impaired by NaIO3, (5) resulting in the accumulation of iron-loaded ferritin in lysosomes and (6) autolysosomes. (7) Iron-loaded ferritin is secreted in lysosomal vesicles in the extracellular milieu, which is probably internalized by the adjacent photoreceptors, resulting in iron-mediated oxidative stress.
